Activation, Pregnane-X receptor, NR1I2 leads to Up Regulation, CD36
Key event relationship 3100, AOP-Wiki
Upstream event: Activation, Pregnane-X receptor, NR1I2
Downstream event: Up Regulation, CD36

Taxa (evidence): human (moderate), Mus musculus (moderate)
Life stages: Adults (high), Juvenile (moderate)
Sex: Unspecific (moderate)

Part of:
- Pregnane X Receptor (PXR) activation leads to liver steatosis (AOP 517)

Description:
Activation of Pregnane-X receptor (PXR) gene expression has been shown to lead to increased gene expression and protein levels of CD36 (Zhou et al. 2006; Gwag et al. 2009). CD36 is a transmembrane protein, and is of scientific interest because of the role of CD36 in fatty acid influx into cells.

Evidence collection:
This KER was identified as part of an Environmental Protection Agency effort to represent putative AOPs from peer-reviewed literature which were heretofore unrepresented in the AOP-Wiki. Support for this KER is referenced in publications cited in the originating work of Landesmann et al. (2012) and Negi et al. (2021).

Biological plausibility:
The biological plausibility linking increased PXR expression to CD36 expression is moderate. Gene expression studies in mammalian systems have linked activation of PXR to increased gene expression and protein levels of CD36.

Empirical evidence:
Species | Duration | Dose | Activation PXR? | Upregulation CD36? | Summary | Citation
Lab mice (Mus musculus) | 5 weeks | Wild-type versus transgenic-human PXR mice. | yes | yes | Transgenic-human PXR mice showed increased expression of PXR genes and correlated increased expression of CD36 genes compared to null mice. | Zhou et al. (2006)
Human (Homo sapiens) | 24 hours | 20 um efavirenz in vitro | Yes | Yes | Increased PXR gene expression vs control in hepatocytes exposed to 20 um efavirenz for 24 hours and increased CD36 gene expression in hepatocytes exposed to 20 um efavirenz for 24 hours. | Gwag et al. (2009)

Taxonomic applicability:
Life Stage: Older individuals are more likely to manifest this adverse outcome pathway (adults > juveniles) due to increased opportunity to upregulate gene expression.
Sex: Applies to both males and females.
Taxonomic: Appears to be present broadly in vertebrates, with most representative studies in mammals (humans, lab mice, lab rats).

References:
Gwag, T., Meng, Z., Sui, Y., Helsley, R.N., Park, S.-H., Wang, S., Greenberg, R.N., and Zhou, C. 2019. Non-nucleoside reverse transcriptase inhibitor efavirenz activates PXR to induce hypercholesterolemia and hepatic steatosis Journal of Hepatology 70: 930–940.
Landesmann, B., Goumenou, M., Munn, S., and Whelan, M. 2012. Description of Prototype Modes-of-Action Related to Repeated Dose Toxicity. European Commission Report EUR 25631, 49 pages. https://op.europa.eu/en/publication-detail/-/publication/d2b09726-8267-42de-8093-8c8981201d65/language-en
Negi, C.K., Bajard, L., Kohoutek, J., and Blaha, L. 2021. An adverse outcome pathway based in vitro characterization of novel flame retardants-induced hepatic steatosis. Environmental Pollution 289: 117855.
Zhou, J., Zhai, Y., Mu, Y., Gong, H., Uppal, H., Toma, D., Ren, S., Evans, R.M., and Xie, W. 2006. A Novel Pregnane X Receptor-mediated and Sterol Regulatory Element-binding Protein-independent lipogenic pathway. The Journal of Biological Chemistry 281(21): 15013–15020.